Text mining of the figure suggests these Homo sapiens genes: MEG3, HULC, PTEN, ATG3, CTNNB1, MTOR
Text mining of the figure suggests these Mus musculus genes: Meg3, Pten, Atg3, Ctnnb1, Mtor

Caption: (A) MEG3 promotes β-catenin degradation through a PTEN-dependent ubiquitin–proteasome system. Thus, MEG3 inhibits β-catenin activity through PKM2 reduction and PTEN increase. (B) LincRNA-p21 is a negative regulator of PKM2. The regulatory mechanism of PKM2 mediated by LincRNA-p21 depends on the PTEN/AKT/mTOR cascade. (C) When HULC is overexpressed, HULC increases autophagy by increasing the expression of LC3I and LC3II. At the same time, HULC enhances the interaction between LC3 and ATG3. Thus, HULC inhibits PTEN through enhancing the cellular autophagy by increasing ubiquitin–proteasome dependent LC3II. The result is activation of the AKT-PI3K-mTOR pathway to inhibit tumor cell growth and metabolism when PTEN is reduced, based on inhibition of PTEN in liver cancer cells. Strikingly, HULC reduced the expression of PTEN, β-catenin and increased the expression of PKM2 in hematoma cells.
Paper: The molecular mechanisms of LncRNA-correlated PKM2 in cancer metabolism. Ting Tao, et al. Biosci Rep. 2019 Nov 29;39(11):BSR20192453. PMC6851521, F2
Pathway figure: The molecular mechanisms of LncRNA-correlated PKM2 in cancer metabolism
